Caption: Enrichment of DEGs for the KEGG pathways. (a) terpenoid backbone biosynthesis pathway (ko00900) and (b) sesquiterpenoid and triterpenoid biosynthesis (ko00909), which are both related to triterpene saponins synthesis. Numbers below or adjacent to nodes indicate the ratio of log2 (fold change). Genes are up or downregulated in roots compared with leaves
Paper: Comparative transcriptomic analysis of genes in the triterpene saponin biosynthesis pathway in leaves and roots of Ardisia kteniophylla A. DC., a plant used in traditional Chinese medicine. Yuyang Lei, et al. Ecol Evol. 2022 May;12(5):e8920. PMC9120893, F8
Pathway figure: Comparative transcriptomic analysis of genes in the triterpene saponin biosynthesis pathway in leaves and roots of Ardisia kteniophylla A. DC., a plant used in traditional Chinese medicine
